Glycan: (Gal)1 (Man)1 (Ino-P)1
KEGG glycan G11293

Properties
* Mass: 324.3 (Ino-P)
* Composition: (Gal)1 (Man)1 (Ino-P)1

Cross-references
* GlyTouCan: G80218VL
* JCGGDB: JCGG-STR015482

References
* Jennemann R et al. Glycoinositolphosphosphingolipids (basidiolipids) of higher mushrooms. Eur J Biochem 268:1190-205 (2001) PMID:11231270
